hsa-miR-4429
Homo sapiens, miRTarBase

Content: experimentally tested microRNA to target interactions; genes are those of the organism named

Repressed targets with strong evidence (2):
- JAK2 (Janus kinase 2): Luciferase reporter assay, Western blotting, qRT-PCR (site acUUUUUCAACUCAGCUUUu); PMID 35722358
- UBE2C (ubiquitin conjugating enzyme E2 C): Luciferase reporter assay, Western blotting, qRT-PCR (site UCUGGAAAAACCCCACAGCUUUU); PMID 35866591

Weak evidence from HITS-CLIP, PMID 19536157 (6):
RPS6KA1, PCMTD1, EIF2B5, HSPA4L, NQO2, SWAP70

Weak evidence from HITS-CLIP, PMID 23313552 (2):
SEC24A SRCAP

Weak evidence from HITS-CLIP, PMID 23706177 (1):
- ABCA2 (ATP binding cassette subfamily A member 2)

Weak evidence from HITS-CLIP, PMID 23824327 (11):
ARL3 C2CD2 FAM117B MAK16 ORMDL2 RAD54L2 TENT5B TMEM43 TP73 VPS13D VPS45

Weak evidence from HITS-CLIP, PMID 28735896 (1):
- THRB (thyroid hormone receptor beta)

Weak evidence from PAR-CLIP, HITS-CLIP, PMID 21572407 (1):
ULK1

Weak evidence from PAR-CLIP, PMID 20371350 (4):
- CRK (CRK proto-oncogene, adaptor protein)
- ASB6 (ankyrin repeat and SOCS box containing 6)
- TNRC6C (trinucleotide repeat containing adaptor 6C)
- MRPS18B (mitochondrial ribosomal protein S18B)

Weak evidence from PAR-CLIP, PMID 21572407 (10):
- AIMP1 (aminoacyl tRNA synthetase complex interacting multifunctional protein 1)
- ARF1 (ARF GTPase 1)
- FBXO28 (F-box protein 28)
- GTPBP2 (GTP binding protein 2)
- MAPK1IP1L (mitogen-activated protein kinase 1 interacting protein 1 like)
- RIMOC1 (RAB7A interacting MON1-CCZ1 complex subunit 1)
- SRSF7 (serine and arginine rich splicing factor 7)
- YIPF6 (Yip1 domain family member 6)
- YOD1 (YOD1 deubiquitinase)
- ZNF267 (zinc finger protein 267)

Weak evidence from PAR-CLIP, PMID 22012620 (5):
PNN SF3A3 SHLD1 ZNF148 ZNF451

Weak evidence from PAR-CLIP, PMID 22100165 (6):
- ACP3 (acid phosphatase 3)
- ACTBL2 (actin beta like 2)
- CKS1B (CDC28 protein kinase regulatory subunit 1B)
- CREBRF (CREB3 regulatory factor)
- EIF2A (eukaryotic translation initiation factor 2A)
- SYNM (synemin)

Weak evidence from PAR-CLIP, PMID 22291592 (3):
- TAL1 (TAL bHLH transcription factor 1, erythroid differentiation factor)
- SLC25A12 (solute carrier family 25 member 12)
- ITPRIPL2 (ITPRIP like 2)

Weak evidence from PAR-CLIP, PMID 23446348 (6):
- FBXL13 (F-box and leucine rich repeat protein 13)
- NPM3 (nucleophosmin/nucleoplasmin 3)
- TPD52 (tumor protein D52)
- MTRNR2L6 (MT-RNR2 like 6 (pseudogene))
- KLHL15 (kelch like family member 15)
- SYNCRIP (synaptotagmin binding cytoplasmic RNA interacting protein)

Weak evidence from PAR-CLIP, PMID 23592263 (11):
- ARID5B (AT-rich interaction domain 5B)
- ARL10 (ARF like GTPase 10)
- BCL7B (BAF chromatin remodeling complex subunit BCL7B)
- GXYLT1 (glucoside xylosyltransferase 1)
- IGF2 (insulin like growth factor 2)
- MAX (MYC associated transcriptional regulator X)
- SEMA7A (semaphorin 7A (JohnMiltonHagen blood group))
- SLC38A2 (solute carrier family 38 member 2)
- TASOR2 (transcription activation suppressor family member 2)
- ZBTB33 (zinc finger and BTB domain containing 33)
- ZNF275 (zinc finger protein 275)

Weak evidence from PAR-CLIP, PMID 23708386 (1):
CTRC

Weak evidence from PAR-CLIP, PMID 24398324 (1):
- DCTN5 (dynactin subunit 5)

Weak evidence from PAR-CLIP, PMID 26701625 (5):
- RBPJ (recombination signal binding protein for immunoglobulin kappa J region)
- PFN1 (profilin 1)
- MCL1 (MCL1 apoptosis regulator, BCL2 family member)
- ADD1 (adducin 1)
- MAP1S (microtubule associated protein 1S)

Weak evidence from PAR-CLIP, PMID 27292025 (4):
ZNF394, MTRNR2L8, MDK, ABHD12
